Reaction: S-adenosyl-L-homocysteine + Menaquinol 8 + H(+) = S-adenosyl-L-methionine + 2-demethylmenaquinol-8
Mass and charge balanced.
Compounds:
- S-adenosyl-L-homocysteine (MNXM1102167; chebi:57856), C14H20N6O5S, charge 0, SMILES NC1=NC=NC2=C1N=CN2[C@@H]1O[C@H](CSCC[C@H]([NH3+])C(=O)[O-])[C@@H](O)[C@H]1O
- Menaquinol 8 (MNXM1368769; biggM:mql8), C51H74O2, charge 0, SMILES CC(C)=CCCC(C)=CCCC(C)=CCCC(C)=CCCC(C)=CCCC(C)=CCCC(C)=CCCC(C)=CCC1=C(O)C2=C(C=CC=C2)C(O)=C1C
- H(+) (MNXM1; mnx:PROTON), H, charge 1, SMILES [H+]
- S-adenosyl-L-methionine (MNXM1363767; chebi:59789), C15H23N6O5S, charge 1, SMILES C[S+](CC[C@H]([NH3+])C(=O)[O-])C[C@H]1O[C@@H](N2C=NC3=C2N=CN=C3N)[C@H](O)[C@@H]1O
- 2-demethylmenaquinol-8 (MNXM558; chebi:61873), C50H72O2, charge 0, SMILES CC(C)=CCC/C(C)=C/CC/C(C)=C/CC/C(C)=C/CC/C(C)=C/CC/C(C)=C/CC/C(C)=C/CC/C(C)=C/CC1=CC(O)=C2C=CC=CC2=C1O

The same reaction in each source database:
- BiGG: S-Adenosyl-L-homocysteine + H+ + Menaquinol 8 = 2-Demethylmenaquinol 8 + S-Adenosyl-L-methionine

Names: S-adenosylmethione:2-demthylmenaquinole methyltransferase (menaquinone 8); demethylmenaquinone methyltransferase
EC numbers: 2.1.1.163 (demethylmenaquinone methyltransferase)
Source identifiers: BiGG AMMQLT8
MetaNetX MNXR198604
